Glucose phosphorylation is required for insulin-dependent mTOR signalling in the heart
Glucose phosphorylation is required for insulin-dependent mTOR signalling in the heart. Saumya Sharma, et al. Cardiovasc Res. ;76(1):71-80. PMC2257479, F2

Glucose is taken up by glucose transporters (GLUT) and phosphorylated inside the myocyte by hexokinase. Glucose 6-phosphate may and enter a number of pathways. Glycolysis and glucose oxidation result in ATP generation which may inhibit AMP kinase. Fructose 6-phosphate is converted to glucosamine-6-phosphate and enters the hexosamine biosynthetic pathway ultimately leading to O-GlcNacylation of proteins. Glucose 6-phosphate can also enter the pentose phosphate pathway and generate xylulose-5-phophate. In our experiments we utilized several substrates, activators, or inhibitors to assess whether glucose 6-phosphate regulates mTOR activation. These are underlined. Inhibitors or activators are in italics as well. AICAR 5-aminoimidazole-4-carboxamide ribonucleotide. GFAT glutamine:fructose 6-phosphate amidotransferase, HK hexokinase.

Automatic matches of the figure's words to Homo sapiens gene names (unchecked): GFPT1, SLC2A1, GAPDH
